# DNA polymerase epsilon
Type: complex
Organism: Homo sapiens
Identifier: SIGNOR-C377
Members: POLE2, POLE, POLE4, POLE3

Curated causal relations that act on it:
1. PCNA (DNA sliding clamp PCNA) up-regulates the activity of DNA polymerase epsilon (complex) by binding.
  Evidence (PMID 12930972; Chlorocebus aethiops, COS cell): Processive DNA synthesis by DNA polymerases delta and epsilon requires the cellular replication factor C (RF‐C) and proliferating cell nuclear antigen (PCNA).
2. POLE (DNA polymerase epsilon catalytic subunit A) is a component of DNA polymerase epsilon (complex).
  Evidence (PMID 10801849; Homo sapiens, HeLa cell): Identification and cloning of two histone fold motif-containing subunits of HeLa DNA polymerase epsilon.
3. POLE2 (DNA polymerase epsilon subunit 2) is a component of DNA polymerase epsilon (complex).
  Evidence (PMID 10801849; Homo sapiens, HeLa cell): Identification and cloning of two histone fold motif-containing subunits of HeLa DNA polymerase epsilon.
4. POLE3 (DNA polymerase epsilon subunit 3) is a component of DNA polymerase epsilon (complex).
  Evidence (PMID 10801849; Homo sapiens, HeLa cell): Identification and cloning of two histone fold motif-containing subunits of HeLa DNA polymerase epsilon.
5. POLE4 (DNA polymerase epsilon subunit 4) is a component of DNA polymerase epsilon (complex).
  Evidence (PMID 10801849; Homo sapiens, HeLa cell): Identification and cloning of two histone fold motif-containing subunits of HeLa DNA polymerase epsilon.